fatty acid oxidation (palmitate) (PW001023)

Organism: Escherichia coli K-12 MG1655
Source: ECMDB

Reactions of these enzymes among the pathway's metabolites
1. 3-Oxohexadecanoyl-CoA + Coenzyme A => Acetyl-CoA + Stearoyl-CoA; enzyme: 3-ketoacyl-CoA thiolase (fadA), 3-ketoacyl-CoA thiolase_ (fadI)
2. Palmitic acid + Coenzyme A + Adenosine triphosphate => Adenosine monophosphate + Palmityl-CoA; enzyme: Short-chain-fatty-acid--CoA ligase (fadK)

Proteins
3-ketoacyl-CoA thiolase (fadA, b3845, P21151); 3-ketoacyl-CoA thiolase_ (fadI, b2342, P76503); Fatty acid oxidation complex subunit alpha_ (fadJ, b2341, P77399); Probable enoyl-CoA hydratase paaF (paaF, b1393, P76082); Short-chain-fatty-acid--CoA ligase (fadK, b1701, P38135)

Metabolites
(2E)-Hexadecenoyl-CoA; (S)-3-Hydroxyhexadecanoyl-CoA; 3-Oxohexadecanoyl-CoA; Acetyl-CoA; Adenosine monophosphate; Adenosine triphosphate; Coenzyme A; Hydrogen ion; NAD; NADH; Palmitic acid; Palmityl-CoA; Stearoyl-CoA; Water